UDP-glucuronosyltransferase 3A1 (gene UGT3A1, UniProt Q6NUS8, HMDBP11996, locus 5p13.2); also called UDPGT 3A1

Organism: Homo sapiens
EC: 2.4.1.170
Specific function: UDP-glucuronosyltransferases catalyze phase II biotransformation reactions in which lipophilic substrates are conjugated with glucuronic acid to increase water solubility and enhance excretion. They are of major importance in the conjugation and subsequent elimination of potentially toxic xenobiotics and endogenous compounds (By similarity).

Reactions:
Uridine diphosphate glucuronic acid + acceptor = Uridine 5'-diphosphate + acceptor beta-D-glucuronoside (experimental data)

Associated metabolites:
Uridine diphosphate glucuronic acid; Uridine 5'-diphosphate

Gene Ontology:
Cellular component: integral to membrane
Molecular function: glucuronosyltransferase activity; transferase activity, transferring hexosyl groups